Reaction: L-lysyl-[alpha-tubulin] (MNXM1090290) + acetyl-CoA (MNXM1104266) = N(6)-acetyl-L-lysyl-[alpha-tubulin] (MNXM1090291) + CoA (MNXM727276)
Not balanced or not checked.

The same reaction in each source database:
- Rhea: L-lysyl-[alpha-tubulin] + acetyl-CoA = N(6)-acetyl-L-lysyl-[alpha-tubulin] + CoA + H(+)

Names: alpha-tubulin N-acetyltransferase
EC numbers: 2.3.1.108 (alpha-tubulin N-acetyltransferase)
Source identifiers: Rhea 15277
MetaNetX MNXR165721
